Reactions and enzymes of one metabolic pathway
1. UDP-N-acetyl-alpha-D-glucosamine = UDP-N-acetyl-alpha-D-mannosamine
   enzyme: UDP-N-acetylglucosamine 2-epimerase (non-hydrolysing) (EC 5.1.3.14) [Escherichia coli K-12 wecB; Bacillus subtilis subsp. subtilis str. 168 mnaA]
   note: possibly intermediate (2-acetamido-D-glucal); natural substrates
   ids: KEGG R00420; MetaCyc UDPGLCNACEPIM-RXN; SABIO-RK 875; BRENDA BR189
2. UDP-N-acetyl-alpha-D-glucosamine + ditrans,octacis-undecaprenyl phosphate = UMP + N-acetyl-alpha-D-glucosaminyl-diphospho-ditrans,octacis-undecaprenol
   enzyme: UDP-N-acetylglucosamine-undecaprenyl-phosphate N-acetylglucosaminephosphotransferase (EC 2.7.8.33) [Escherichia coli K-12 wecA; Bacillus subtilis subsp. subtilis str. 168 tagO]
   note: natural substrates
   ids: KEGG R08856; MetaCyc GLCNACPTRANS-RXN; BRENDA BR49478
3. CTP + sn-glycerol 3-phosphate = diphosphate + CDP-glycerol
   enzyme: L-glutamine-phosphate cytidylyltransferase (EC 2.7.7.103); glycerol-3-phosphate cytidylyltransferase (EC 2.7.7.39) [Bacillus subtilis subsp. subtilis str. 168 tagD]
   note: natural substrates
   ids: KEGG R00856; MetaCyc 2.7.7.39-RXN; BRENDA BR48081,BS359875
4. UDP-N-acetyl-alpha-D-galactosamine + Gro-P-beta-D-ManNAc-(1rarr4)-alpha-D-GlcNAc-PP-Und = GalNAc-P-Gro-P-ManNAc-GlcNAc-PP-undecaprenol + UMP + H+
   enzyme:  (EC 2.4.1)
   note: natural substrates
   ids: MetaCyc RXN-18057
5. UDP-N-acetyl-alpha-D-galactosamine + Glc-GalNAc-P-Gro-P-ManNAc-GlcNAc-PP-undecaprenol = GalNAc-P-Glc-GalNAc-P-Gro-P-ManNAc-GlcNAc-PP-undecaprenol + UMP + H+
   enzyme:  (EC 2.4.1)
   note: natural substrates
   ids: MetaCyc RXN-18059
6. UDP-alpha-D-glucose + GalNAc-P-Gro-P-ManNAc-GlcNAc-PP-undecaprenol = Glc-GalNAc-P-Gro-P-ManNAc-GlcNAc-PP-undecaprenol + UDP + H+
   enzyme:  (EC 2.4.1)
   note: natural substrates
   ids: MetaCyc RXN-18058
7. UDP-alpha-D-glucose + GalNAc-P-Glc-GalNAc-P-Gro-P-ManNAc-GlcNAc-PP-undecaprenol = Glc-GalNAc-P-Glc-GalNAc-P-Gro-P-ManNAc-GlcNAc-PP-undecaprenol + UDP + H+
   enzyme:  (EC 2.4.1)
   note: natural substrates
   ids: MetaCyc RXN-18060
8. polyisoprenyl-minor wall teichoate (B. subtilis 168) + Und-PP-[beta-D-GlcNAc-(1rarr4)]-MurNAc-L-Ala-gamma-D-Glu-meso-DAP-D-Ala-D-Ala + H2O = peptidoglycan-minor wall teichoate complex (B. subtilis 168) + di-trans,octa-cis-undecaprenyl phosphate + di-trans,octa-cis-undecaprenyl diphosphate + H+
   enzyme:  (EC 2.7.8.M1)
   note: natural substrates, generic, polymer
   ids: MetaCyc RXN-18061
9. beta-D-ManNAc-(1rarr4)-alpha-D-GlcNAc-PP-Und + CDP-glycerol = H+ + Gro-P-beta-D-ManNAc-(1rarr4)-alpha-D-GlcNAc-PP-Und + CMP
   enzyme: teichoic acid glycerol-phosphate primase (EC 2.7.8.44) [Bacillus subtilis subsp. subtilis str. 168 tagB]
   note: natural substrates
   ids: MetaCyc TEICHOICSYN3-RXN
10. UDP-N-acetyl-alpha-D-mannosamine + N-acetyl-alpha-D-glucosaminyl-diphospho-ditrans,octacis-undecaprenol = UDP + N-acetyl-beta-D-mannosaminyl-(1->4)-N-acetyl-alpha-D-glucosaminyl-diphospho-ditrans,octacis-undecaprenol
   enzyme: N-acetylglucosaminyldiphosphoundecaprenol N-acetyl-beta-D-mannosaminyltransferase (EC 2.4.1.187) [Bacillus subtilis subsp. subtilis str. 168 tagA]
   note: natural substrates
   ids: KEGG R05566,R06129; MetaCyc TEICHOICSYN2-RXN; BRENDA BR44182
11. polyisoprenyl-minor wall teichoate (B. subtilis 168) + ATP + H2O = polyisoprenyl-minor wall teichoate (B. subtilis 168) + ADP + phosphate + H+
   enzyme: ABC-type teichoic-acid transporter (EC 7.5.2.4) [Bacillus subtilis subsp. subtilis str. 168 tagH]
   note: natural substrates, generic, polymer
   ids: MetaCyc TRANS-RXN-321
Gene names in square brackets are Swiss-Prot proteins with that EC number.

Pathway: poly(3-O-beta-D-glucopyranosyl-N-acetylgalactosamine 1-phosphate) wall teichoic acid biosynthesis (MetaCyc pathway; reactions matched in BKMS-react)